Ortholog: valencene/7-epi-alpha-selinene synthase
KEGG ortholog K14181
Symbol: TPS1
EC: 4.2.3.73, 4.2.3.86

Reactions catalysed
trans,trans-Farnesyl diphosphate <=> (+)-Valencene + Diphosphate (R08691)
trans,trans-Farnesyl diphosphate <=> 7-epi-alpha-Selinene + Diphosphate (R09886)

Pathways
Sesquiterpenoid and triterpenoid biosynthesis (map00909)

Functional classification
Enzymes > 4. Lyases > 4.2  Carbon-oxygen lyases > 4.2.3  Acting on phosphates > 4.2.3.73  valencene synthase
Enzymes > 4. Lyases > 4.2  Carbon-oxygen lyases > 4.2.3  Acting on phosphates > 4.2.3.86  7-epi-alpha-selinene synthase

Cross-references
GO: 0102905 0102906

References
Lucker J et al. Vitis vinifera terpenoid cyclases: functional identification of two sesquiterpene synthase cDNAs encoding (+)-valencene synthase and (-)-germacrene D synthase and expression of mono- and sesquiterpene synthases in grapevine flowers and berries. Phytochemistry 65:2649-59 (2004) doi:10.1016/j.phytochem.2004.08.017
